CPA3: pathway-derived functional interactions
Reactome functional interaction network. Organism: Homo sapiens.

- CPA3 acts on [catalysis] AGT.